CTP biosynthesis via de novo pathway in Corynebacterium glutamicum (strain R)

Class: Pyrimidine metabolism

Sub-pathway: UDP from UMP (UMPK route)
Step 1 of 1: Uridylate kinase, gene pyrH (cgR_1852), UniProt A4QF30, EC 2.7.4.22
  UMP + ATP = UDP + ADP [RHEA:24400]
  Regulation: Inhibited by UTP.
  Location: Cytoplasm
  Function: Catalyzes the reversible phosphorylation of UMP to UDP.
  Evidence for the pathway: by sequence model

Sub-pathway: CTP from UDP
Step 2 of 2: CTP synthase, gene pyrG (cgR_1478), UniProt A4QE10, EC 6.3.4.2
  UTP + L-glutamine + ATP + H2O = CTP + L-glutamate + ADP + phosphate + 2 H(+) [RHEA:26426]
  L-glutamine + H2O = L-glutamate + NH4(+) [RHEA:15889]
  UTP + NH4(+) + ATP = CTP + ADP + phosphate + 2 H(+) [RHEA:16597]
  Regulation: Allosterically activated by GTP, when glutamine is the substrate; GTP has no effect on the reaction when ammonia is the substrate. The allosteric effector GTP functions by stabilizing the protein conformation that binds the tetrahedral intermediate(s) formed during glutamine hydrolysis. Inhibited by the product CTP, via allosteric rather than competitive inhibition.
  Evidence for the pathway: by sequence model
